# The Transmembrane Alpha-helical Peptide FlipFlop (TAP-FF) Family (TC 2.B.130)

Transporter Classification Database family. Class 2: Electrochemical Potential-driven Transporters; subclass 2.B: Nonribosomally synthesized porters.

The Transmembrane Alpha-helical Peptide FlipFlop (TAP-FF) Family Nakao and Nakano 2022 examined a large number of hydrophobic α-helical peptides with respect to their ability to catalyze te flipping of various lipids across membranes, and they found many (32) with this catalytic capacity, and many were catalytically active. Kol et al. first evaluated the flop of fluorescent lipids using transmembrane peptides with a Leu-Ala repeat sequence and terminal X residues (X = Lys, His, or Trp) known as XALP55) (Table 1) in Nakao and Nakano 2022. XALP peptides can be incorporated into PC membranes to form transmembrane α-helices. All XALP peptides increase the flop rate of phosphatidylglycerol (PG), and KALP and WALP peptides also promote PE flop. The similar flop-promoting abilities of XALP peptides with varying flanking residues suggest that the mere presence of trans- membrane helices is important for phospholipid flip-flop promotion. Local perturbations in the vicinity of the helix may facilitate flip-flop. Langer et al. demonstrated that distinct α-helical peptides with membrane-spanning sequences composed of Leu, Leu-Val repeats, or Leu-Leu-Val repeats facilitate the flip of PC, PE, and PS58) (see Table 1). The highly dynamic helical backbone may disrupt lipid acyl chains and promote flip-flop Nakao and Nakano 2022